N-glycan metabolism in Homo sapiens
Subsystem of Recon3D flux-consistent model, a genome-scale metabolic model of Homo sapiens, version 3.01. It holds 6 reactions and 6 genes.

reaction | equation | compartment | EC | gene rule | PMID
(2E, 6E)-Farnesyl Diphosphate Synthase | Diphosphate + Trans,Trans,Cis-Geranylgeranyl Diphosphate ⇌ Farnesyl Diphosphate + Dimethylallyl Diphosphate | cytosol | 2.5.1.10 | GGPS1 or FDPS | 9741684, 9054372
HMR 7255 | 20 H+ + Dehydrodolichol Diphosphate, Human Liver Homolog → Dolichol Diphosphate, Human Liver Homolog | cytosol | - | - | -
Dolichyl-Diphosphate Phosphohydrolase | H2O + 0.1 Dolichol Diphosphate, Human Liver Homolog → H+ + Orthophosphate + 0.1 Dolichyl Phosphate | cytosol | 3.6.1.43 | DOLPP1 | -
UDPglucose:Dolichyl-Phosphate Beta-D-Glucosyltransferase | 0.1 Dolichyl Phosphate + Uridine-5'-Diphosphate-Glucose → 0.1 Dolichyl Beta-D-Glucosyl Phosphate, Human Liver Homolog + Uridine Diphosphate | endoplasmic reticulum | 2.4.1.117 | ALG5 | -
HMR 7328 | Uridine-5'-Diphosphate-N-Acetyl-Alpha-D-Glucosamine + ((N-Acetyl-D-Glucosaminyl)5-(Alpha-D-Mannosyl)2-Beta-D-Mannosyl-Diacetylchitobiosyl)-L-Asparagine (Protein) → H+ + Uridine Diphosphate + (GlcNAc)6 (Man)3 (Asn)1 | Golgi apparatus | 2.4.1.155 | MGAT5 | -
Alpha-1, 6-Mannosyl-Glycoprotein 4-Beta-N-Acetylglucosaminyltransferase | Uridine-5'-Diphosphate-N-Acetyl-Alpha-D-Glucosamine + (GlcNAc)6 (Man)3 (Asn)1 → H+ + Uridine Diphosphate + (GlcNAc)7 (Man)3 (Asn)1 | Golgi apparatus | 2.4.1.201 | MGAT4C | 10570912

Genes: GGPS1, FDPS, DOLPP1, ALG5, MGAT5, MGAT4C